One subsystem of Recon 2, a genome-scale metabolic model of Homo sapiens, version 2.04: 14 reactions and 4 genes.

- H+ + NADH + 3-(4-hydroxyphenyl)pyruvate → NAD+ + 3-(4-hydroxyphenyl)lactate in the mitochondrion. 3-(4-hydroxyphenyl-)lactate formation (EC 1.1.1.222, 1.1.1.237), no gene assigned. PMID 11583838, 12232327. IT reaction involved in formation of 4-hydroxybenzoate from tyrosine.
- 3-(4-hydroxyphenyl)lactate → H2O + trans-4-coumarate in the mitochondrion. 4-hydroxycinnamate formation (EC 4.2.1.-), no gene assigned. PMID 11583838, 12232327. IT reaction involved in formation of 4-hydroxybenzoate from tyrosine.
- CoA + ATP + trans-4-coumarate → 4-coumaroyl-CoA(4-) + AMP + Diphosphate in the mitochondrion. p-coumaroyl-CoA formation (EC 6.2.1.12), no gene assigned. PMID 11583838, 12232327. IT reaction involved in formation of 4-hydroxybenzoate from tyrosine. (EC 6.2.1.12) .
- H2O + CoA + NAD+ + 4-coumaroyl-CoA(4-) → H+ + NADH + 4-hydroxybenoyl-CoA + Acetyl-CoA in the mitochondrion. 4-hydroxybenzoyl-CoA formation, no gene assigned. PMID 11583838, 12232327. IT reaction involved in formation of 4-hydroxybenzoate from tyrosine.
- H2O + 4-hydroxybenoyl-CoA → H+ + CoA + 4-hydroxybenzoate in the mitochondrion. 4-hydroxybenzoate formation (EC 3.1.2.23), no gene assigned. PMID 11583838, 12232327. IT reaction involved in formation of 4-hydroxybenzoate from tyrosine.
- 4-hydroxybenzoate + all trans Decaprenyl diphosphate → 3-Decaprenyl-4-hydroxybenzoate + Diphosphate in the mitochondrion. Hydroxybenzoate Decaprenyltransferase (EC 2.5.1.39), encoded by COQ2. PMID 15153069, 1965190, 7380842. Used to make Ubiquinone-10 EC 2.5.1.- IT
- H+ + O2 + NADH + 3-Decaprenyl-4-hydroxybenzoate → H2O + NAD+ + 3-Decaprenyl-4,5-dihdydroxybenzoate in the mitochondrion. Hydroxylation of 3-Decaprenyl-4-hydroxybenzoate (NADH), no gene assigned. PMID 11051212. Used to make Ubiquinone-10 enzyme has not been identified yet. IT
- 3-Decaprenyl-4,5-dihdydroxybenzoate + S-Adenosyl-L-methionine → H+ + S-Adenosyl-L-homocysteine + 3-Decaprenyl-4-hydroxy-5-methoxybenzoate in the mitochondrion. dihydroxydecaprenylbenzoate methyltransferase (EC 2.1.1.114), encoded by COQ3. PMID 10777520, 1965190, 7380842. Used to make Ubiquinone-10 EC  2.1.1.114 IT
- H+ + 3-Decaprenyl-4-hydroxy-5-methoxybenzoate → CO2 + 2-Decaprenyl-6-methoxyphenol in the mitochondrion. 3-Decaprenyl-4-hydroxy-5-methoxybenzoate  decarboxylation (EC 4.1.1), no gene assigned. PMID 11051212, 7380842. enzyme has not been identified yet IT
- O2 + 2-Decaprenyl-6-methoxyphenol → H2O + 2-decaprenyl-6-methoxy-1,4-benzoquinone in the mitochondrion. Ubiquinone biosynthesis monooxgenase COQ6, encoded by (COQ6) or (COQ6). PMID 11051212, 1965190, 7380842. _1.13.12.- IT
- S-Adenosyl-L-methionine + 2-decaprenyl-6-methoxy-1,4-benzoquinone → H+ + S-Adenosyl-L-homocysteine + 2-decaprenyl-6-methoxy-3-methyl-1,4-benzoquinone in the mitochondrion. Ubiquinone biosynthesis methyltransferase COQ5, no gene assigned. PMID 10777520, 1965190, 7380842.
- H+ + NADPH + O2 + 2-decaprenyl-6-methoxy-3-methyl-1,4-benzoquinone → H2O + NADP+ + 2-decaprenyl-5-hydroxy-6-methoxy-3-methyl-1,4-benzoquinone in the mitochondrion. Ubiquinone biosynthesis COQ7, encoded by COQ7. PMID 11051212, 1965190, 7380842. _1.14.13.- IT
- S-Adenosyl-L-methionine + 2-decaprenyl-5-hydroxy-6-methoxy-3-methyl-1,4-benzoquinone → H+ + S-Adenosyl-L-homocysteine + ubiquinone-10 in the mitochondrion. methyltransferase COQ3, encoded by COQ3. PMID 10777520, 11051212, 1965190, 7380842. _2.1.1.114 IT
- H+ + NADPH + O2 + 3-Decaprenyl-4-hydroxybenzoate → H2O + NADP+ + 3-Decaprenyl-4,5-dihdydroxybenzoate in the mitochondrion. Hydroxylation of 3-Decaprenyl-4-hydroxybenzoate (NADPH), no gene assigned. PMID 11051212. Used to make Ubiquinone-10 enzyme has not been identified yet. IT

Genes: COQ3, COQ6, COQ7, COQ2

Subsystem: Ubiquinone synthesis